Organism: Saccharomyces cerevisiae S288C
EC: 7.1.2.2
Location: Mitochondrion. Mitochondrion inner membrane.
General function: Involved in ATP binding
Specific function: Mitochondrial membrane ATP synthase (F(1)F(0) ATP synthase or Complex V) produces ATP from ADP in the presence of a proton gradient across the membrane which is generated by electron transport complexes of the respiratory chain. F-type ATPases consist of two structural domains, F(1) - containing the extramembraneous catalytic core, and F(0) - containing the membrane proton channel, linked together by a central stalk and a peripheral stalk. During catalysis, ATP synthesis in the catalytic domain of F(1) is coupled via a rotary mechanism of the central stalk subunits to proton translocation. Subunits alpha and beta form the catalytic core in F(1). Rotation of the central stalk against the surrounding alpha(3)beta(3) subunits leads to hydrolysis of ATP in three separate catalytic sites on the beta subunits

Reactions
ADP + phosphate + hydron <=> water + hydron + Adenosine triphosphate

Pathways
Oxidative phosphorylation (PW002461); purine nucleotides de novo biosynthesis (PW002478); Methane metabolism (ec00680); Oxidative phosphorylation (ec00190)

Metabolites
Adenosine triphosphate; hydron; water; phosphate; ADP

Gene Ontology
Component: macromolecular complex; protein complex; proton-transporting two-sector ATPase complex, catalytic domain; proton-transporting two-sector ATPase complex; proton-transporting ATP synthase complex, catalytic core F(1)
Function: binding; nucleoside binding; purine nucleoside binding; adenyl nucleotide binding; adenyl ribonucleotide binding; ATP binding; hydrolase activity, acting on acid anhydrides, in phosphorus-containing anhydrides; hydrogen-exporting ATPase activity, phosphorylative mechanism; nucleotide binding; pyrophosphatase activity; catalytic activity; transporter activity; nucleoside-triphosphatase activity; transmembrane transporter activity; cation transmembrane transporter activity; inorganic cation transmembrane transporter activity; proton-transporting ATPase activity, rotational mechanism; hydrolase activity; monovalent inorganic cation transmembrane transporter activity; substrate-specific transmembrane transporter activity; hydrogen ion transmembrane transporter activity; ion transmembrane transporter activity; hydrogen ion transporting ATP synthase activity, rotational mechanism; hydrolase activity, acting on acid anhydrides; hydrolase activity, acting on acid anhydrides, catalyzing transmembrane movement of substances
Process: purine nucleoside triphosphate biosynthetic process; purine ribonucleoside triphosphate metabolic process; purine ribonucleoside triphosphate biosynthetic process; ATP metabolic process; ATP biosynthetic process; hydrogen transport; proton transport; metabolic process; nitrogen compound metabolic process; establishment of localization; cellular nitrogen compound metabolic process; transport; nucleobase, nucleoside, nucleotide and nucleic acid metabolic process; nucleobase, nucleoside and nucleotide metabolic process; nucleoside phosphate metabolic process; nucleotide metabolic process; purine nucleotide metabolic process; ATP synthesis coupled proton transport; purine nucleotide biosynthetic process; purine nucleoside triphosphate metabolic process

References
PMID 2866186, PMID 8900121, PMID 8641269, PMID 2138017, PMID 6225776, PMID 8935650, PMID 14562106, PMID 17761666, PMID 10576729

Protein: ATP synthase subunit beta, mitochondrial (ATP2, YJR121W, UniProt P00830)